Caption: p38MAPK signalling cascade. A multitude of extracellular stimuli and mitogens lead to the activation of p38MAPK signalling pathway consisting of a kinase network as diagrammatically represented in the figure. When activated by p38, MK2 gets exported to the cytoplasm (NLS gets masked and NES is functional) where it controls the transcript stability of tumor pathogenesis related mRNAs harbouring AREs in their 3′-UTRs via regulation of RNA-binding proteins
Paper: MAPKAPK2: the master regulator of RNA-binding proteins modulates transcript stability and tumor progression. Sourabh Soni, et al. J Exp Clin Cancer Res. 2019;38:121. PMC6408796, Fig. 1
Pathway figure: p38MAPK signalling cascade
